altronate dehydratase
Rhea reaction RHEA:15957

Enzyme classification: EC 4.2.1.7, altronate dehydratase
Equation: D-altronate = 2-dehydro-3-deoxy-D-gluconate + H2O
Left side:
- D-altronate: CHEBI:17360; formula C6H11O7, charge -1; SMILES O=C([O-])[C@@H](O)[C@H](O)[C@H](O)[C@H](O)CO
Right side:
- 2-dehydro-3-deoxy-D-gluconate: CHEBI:57990; formula C6H9O6, charge -1; SMILES O=C([O-])C(=O)C[C@H](O)[C@H](O)CO
- H2O [water]: CHEBI:15377; formula H2O, charge 0; SMILES O
Reaction SMILES (left to right): O=C([O-])[C@@H](O)[C@H](O)[C@H](O)[C@H](O)CO>>O=C([O-])C(=O)C[C@H](O)[C@H](O)CO.[H]O[H]
Status: approved, chemically balanced.
Gene Ontology function: GO:0008789 altronate dehydratase activity
Cross-references: EcoCyc ALTRODEHYDRAT-RXN; MetaCyc ALTRODEHYDRAT-RXN; KEGG R01540

Enzymes curated in Swiss-Prot (2 proteins, 2 organisms):
- Escherichia coli (strain K12): uxaA, Altronate dehydratase (P42604; experimental; PMID:3038546)
- Bacillus subtilis (strain 168): uxaA, Altronate dehydratase (O34673)

Literature: PMID:3038546, PMID:13831814
